Ortholog: subtilase cytotoxin, subunit A
KEGG ortholog K19297
Symbol: subA

Functional classification:
- KEGG Orthology (KO) > Brite Hierarchies > Protein families: signaling and cellular processes > Transporters
- KEGG Orthology (KO) > Brite Hierarchies > Protein families: signaling and cellular processes > Bacterial toxins
- Transporters > Other transporters > Pores ion channels
- Bacterial toxins > Type III toxins: Intracellular toxins > Others > Subtilase cytotoxin

Cross-references:
- TC: 1.C.72.3

References:
- Paton AW et al. AB5 subtilase cytotoxin inactivates the endoplasmic reticulum chaperone BiP. Nature 443:548-52 (2006) doi:10.1038/nature05124
- Son HM et al. Identification of the newly identified subtilase cytotoxin-encoding gene (subAB2-2) among clinical Shiga toxin-producing Escherichia coli isolates. Can J Microbiol 61:990-4 (2015) doi:10.1139/cjm-2015-0519
